# Dexchlorpheniramine maleate Drug Metabolism (SMP0130637)

Organism: Homo sapiens
Category: Metabolite Pathway / Metabolic

## Description
Dexchlorpheniramine maleate is a drug that is not metabolized by the human body as determined by current research and biotransformer analysis. Dexchlorpheniramine maleate passes through the liver and is then excreted from the body mainly through the kidney.

## Proteins
Solute carrier organic anion transporter family member 1B1 (SLCO1B1, Q9Y6L6)

## Compounds and other labels in the diagram
Dexchlorpheniramine; Liver

## References
PMID 29126136, PMID 10358072, PMID 10601278, PMID 10644574